MNXR193189: reaction in the MetaNetX namespace

Reaction: (3R)-3-hydroxy-L-glutamate (MNXM1107130) + ATP (MNXM3) + NH4(+) (MNXM729302) = (3R)-3-hydroxy-L-glutamine (MNXM1132362) + diphosphate (MNXM11) + H(+) (MNXM1) + AMP (MNXM728294)
Mass and charge balanced.

The same reaction in each source database:
- MetaCyc RXN-21519: (3R)-3-hydroxy-L-glutamate + ammonium + ATP => (3R)-3-hydroxy-L-glutamine + AMP + diphosphate + H+
